Reaction: PMF [side 1] + D-methionine [side 1] = PMF [side 2] + D-methionine [side 2]
Mass and charge balanced. Transport between compartments.
Compounds:
- PMF (MNXM01; mnx:PMF), H, charge 1, SMILES [H+]
- D-methionine (MNXM1275; chebi:57932), C5H11NO2S, charge 0, SMILES CSCC[C@@H]([NH3+])C(=O)[O-]

The same reaction in each source database:
- ModelSEED: H+ [outside] + D-Methionine [outside] = H+ [inside] + D-Methionine [inside]

Names: D-Methionine transport via proton symport

Source identifiers: ModelSEED rxn12531
MetaNetX MNXR137054
